MNXR159577: Malate dehydrogenase(menaquinone 4 as acceptor)

Reaction: Menaquinol4 (MNXM1093391) + oxaloacetate (MNXM46) = Menaquinone4 (MNXM1093392) + (S)-malate (MNXM1107192)
Not balanced or not checked.
Compounds:
- Menaquinol4 (MNXM1093391; biggM:mql4)
- oxaloacetate (MNXM46; chebi:16452), C4H2O5, charge -2, SMILES O=C([O-])CC(=O)C(=O)[O-]
- Menaquinone4 (MNXM1093392; biggM:mqn4)
- (S)-malate (MNXM1107192; chebi:15589), C4H4O5, charge -2, SMILES O=C([O-])C[C@H](O)C(=O)[O-]

The same reaction in each source database:
- BiGG MDH7m (Malate dehydrogenase(menaquinone 4 as acceptor)): Oxaloacetate + Menaquinol4 = L-Malate + Menaquinone4
